Phenylephrine
Canis lupus familiaris, Comparative Toxicogenomics Database, MeSH D010656

Phenylephrine results in increased secretion of protein:
- REN (PMID 6347479)

Interactions in context:
- Phenylephrine binds to and results in increased activity of ADRA1A protein (PMID 19371927)
- silodosin inhibits the reaction [Phenylephrine binds to and results in increased activity of ADRA1A protein] (PMID 19371927)
- BMY 7378 inhibits the reaction [Phenylephrine binds to and results in increased activity of ADRA1D protein] (PMID 19371927)
- naftopidil inhibits the reaction [Phenylephrine binds to and results in increased activity of ADRA1D protein] (PMID 19371927)
- Phenylephrine binds to and results in increased activity of ADRA1D protein (PMID 19371927)

Effects on cell and tissue processes:
- Phenylephrine results in increased cardiac muscle contraction, in Heart Ventricles (PMID 15623230, 7604996)
- Terazosin inhibits the reaction [Phenylephrine results in increased cardiac muscle contraction], in Heart Ventricles (PMID 15623230)
- Acepromazine inhibits the reaction [Phenylephrine results in increased regulation of blood pressure], in Blood Vessels (PMID 6307097)
- AMD 6221 affects the reaction [Phenylephrine results in increased regulation of blood pressure], in Blood Vessels (PMID 12658210)
- amosulalol inhibits the reaction [Phenylephrine results in increased regulation of blood pressure], in Cardiovascular System (PMID 6129981)
- Atropine inhibits the reaction [Acepromazine inhibits the reaction [Phenylephrine results in increased regulation of blood pressure]], in Blood Vessels (PMID 6307097)
- Phenobarbital inhibits the reaction [Phenylephrine results in increased regulation of blood pressure], in Arteries (PMID 2216612)
- Phenylephrine affects regulation of blood pressure, in Cardiovascular System (PMID 9778013)
- Phenylephrine affects regulation of blood pressure, in Aorta (PMID 8010425)
- [Phenylephrine co-treated with Scopolamine] results in increased regulation of blood pressure, in Arteries (PMID 21117990)
- Phenylephrine inhibits the reaction [Halothane results in decreased regulation of blood pressure], in Arteries (PMID 7734265)
- Phenylephrine inhibits the reaction [Isoflurane results in decreased regulation of blood pressure], in Blood Vessels (PMID 1595919)
- Phenylephrine results in increased regulation of blood pressure, in Cardiovascular System (PMID 15623230, 6129981)
- Phenylephrine results in increased regulation of blood pressure, in Blood Vessels (PMID 12658210, 6307097, 6696128)
- Phenylephrine results in increased regulation of blood pressure, in Arteries (PMID 2216612)
- Phenylephrine results in increased regulation of blood pressure, in Aorta (PMID 2861278)
- [Phenylephrine results in increased regulation of blood pressure] which results in increased regulation of heart rate, in Cardiovascular System (PMID 6696128)
- Terazosin inhibits the reaction [Phenylephrine results in increased regulation of blood pressure], in Cardiovascular System (PMID 15623230)
- Phenylephrine inhibits the reaction [Isoflurane results in increased regulation of heart rate], in Heart (PMID 1595919)
- Phenylephrine results in decreased regulation of heart rate, in Heart (PMID 15623230)
- Terazosin inhibits the reaction [Phenylephrine results in decreased regulation of heart rate], in Heart (PMID 15623230)
- Phenylephrine affects regulation of membrane potential, in Purkinje Fibers (PMID 2847886)
- Prazosin inhibits the reaction [Phenylephrine affects regulation of membrane potential], in Purkinje Fibers (PMID 2847886)
- Alprostadil inhibits the reaction [Phenylephrine results in increased vasoconstriction], in Cardiovascular System (PMID 7734265)
- bunazosin inhibits the reaction [Phenylephrine results in increased vasoconstriction], in Coronary Vessels, Arteries (PMID 2450235)
- bunazosin inhibits the reaction [Phenylephrine results in increased vasoconstriction], in Optic Nerve, Arteries (PMID 2888679)
- diacetylmonoxime inhibits the reaction [Phenylephrine results in increased vasoconstriction], in Radial Artery (PMID 11789780)
- Ibuprofen inhibits the reaction [Propofol promotes the reaction [Phenylephrine results in increased vasoconstriction]], in Pulmonary Artery (PMID 11388535)
- Ibuprofen promotes the reaction [Phenylephrine results in increased vasoconstriction], in Pulmonary Artery (PMID 11388535)
- [Isoflurane results in increased vasodilation] inhibits the reaction [Phenylephrine results in increased vasoconstriction], in Coronary Vessels (PMID 1595919)
- Phenoxybenzamine inhibits the reaction [Phenylephrine results in increased vasoconstriction], in Radial Artery (PMID 11789780)
- Phenylephrine results in increased vasoconstriction, in Pulmonary Artery (PMID 11388535)
- Phenylephrine results in increased vasoconstriction, in Cardiovascular System (PMID 7734265)
- Phenylephrine results in increased vasoconstriction, in Coronary Vessels (PMID 1595919, 2450258)
- Phenylephrine results in increased vasoconstriction, in Mesenteric Arteries (PMID 6152267)
- Phenylephrine results in increased vasoconstriction, in Saphenous Vein (PMID 2884899)
- Phenylephrine results in increased vasoconstriction, in Coronary Vessels, Arteries (PMID 2450235)
- Phenylephrine results in increased vasoconstriction, in Optic Nerve, Arteries (PMID 2888679)
- Phenylephrine results in increased vasoconstriction, in Pulmonary Veins (PMID 2565395)
- Phenylephrine results in increased vasoconstriction, in Radial Artery (PMID 11789780)
- Prazosin inhibits the reaction [Phenylephrine results in increased vasoconstriction], in Coronary Vessels (PMID 2450258)
- [Propofol co-treated with Phenylephrine] results in increased vasoconstriction, in Lung (PMID 11388533)
- Propofol promotes the reaction [Phenylephrine results in increased vasoconstriction], in Pulmonary Artery (PMID 11388535)
- Yohimbine inhibits the reaction [Phenylephrine results in increased vasoconstriction], in Coronary Vessels (PMID 2450258)
